Reaction: UDP + 4-(Methylnitrosamino)-1-(3-pyridyl)-1-butanol glucuronide = UDP-alpha-D-glucuronate + 4-(methylnitrosamino)-1-(3-pyridyl)-1-butanol
Mass and charge balanced.
Compounds:
- UDP (MNXM1102128; chebi:58223), C9H11N2O12P2, charge -3, SMILES O=C1C=CN([C@@H]2O[C@H](COP(=O)([O-])OP(=O)([O-])[O-])[C@@H](O)[C@H]2O)C(=O)N1
- 4-(Methylnitrosamino)-1-(3-pyridyl)-1-butanol glucuronide (MNXM14692; chebi:82591), C16H23N3O8, charge 0, SMILES CN(CCCC(O[C@@H]1O[C@H](C(=O)O)[C@@H](O)[C@H](O)[C@H]1O)C1=CN=CC=C1)N=O
- UDP-alpha-D-glucuronate (MNXM1104890; chebi:58052), C15H19N2O18P2, charge -3, SMILES O=C1C=CN([C@@H]2O[C@H](COP(=O)([O-])OP(=O)([O-])O[C@H]3O[C@H](C(=O)[O-])[C@@H](O)[C@H](O)[C@H]3O)[C@@H](O)[C@H]2O)C(=O)N1
- 4-(methylnitrosamino)-1-(3-pyridyl)-1-butanol (MNXM4356; chebi:82569), C10H15N3O2, charge 0, SMILES CN(CCCC(O)C1=CN=CC=C1)N=O

The same reaction in each source database:
- KEGG: 4-(Methylnitrosamino)-1-(3-pyridyl)-1-butanol + UDP-glucuronate <=> 4-(Methylnitrosamino)-1-(3-pyridyl)-1-butanol glucuronide + UDP
- ModelSEED: UDPglucuronate + 4-(Methylnitrosamino)-1-(3-pyridyl)-1-butanol = UDP + 4-(Methylnitrosamino)-1-(3-pyridyl)-1-butanol glucuronide
- VMH: UDP-D-glucuronate + 4-(Methylnitrosamino)-1-(3-Pyridyl)-1-Butanol => UDP + 4-(Methylnitrosamino)-1-(3-Pyridyl)-1-Butanol Glucuronide

Names: R09426; glucuronosyltransferase
EC numbers: 2.4.1.17 (glucuronosyltransferase)
Source identifiers: KEGG R09426, ModelSEED rxn16263, VMH HMR_7065
MetaNetX MNXR112850
